Pathway figure: Glycolysis
Paper: Data integration in the era of omics: current and future challenges. David Gomez-Cabrero, et al. BMC Syst Biol. 2014;8(Suppl 2):I1-I1. PMC4101704, F1

Caption: Glycolysis. Description of the ten reactions and their associated enzymes of the metabolic pathway (reproduced from http://en.wikipedia.org/wiki/File:Glycolysis2.svg).
